# B7ZCD3
Organism: Mus musculus

Receptors in cell-cell communication lists:
1. Cntn1 (Contactin-1): listed by OmniPath ligrecextra; PMID 7595520
2. E9QK53: listed by OmniPath ligrecextra; PMID 32196115
3. Egfr (Epidermal growth factor receptor): listed by OmniPath ligrecextra; PMID 22815787, 14718570
4. Ephb2 (Ephrin type-B receptor 2): listed by OmniPath ligrecextra; PMID 32196115, 22579729
5. Erbb2 (Receptor tyrosine-protein kinase erbB-2): listed by OmniPath ligrecextra; PMID 22815787
6. Erbb3 (Receptor tyrosine-protein kinase erbB-3): listed by OmniPath ligrecextra; PMID 22815787
7. Itga5 (Integrin alpha-5): listed by OmniPath ligrecextra; PMID 10871287
8. Itgav (Integrin alpha-V): listed by OmniPath ligrecextra; PMID 10871287